Cry1: innate immunity interactions
Curated in InnateDB. Organism: Mus musculus.

MAPK1 physically interacts with Cry1 (physical interaction). anti tag coimmunoprecipitation, epithelial cell, PMID 15298678